# Voltage-dependent calcium channel gamma-3 subunit (gene CACNG3, UniProt O60359, HMDBP07563, locus 16p12.1); also called Neuronal voltage-gated calcium channel gamma-3 subunit

Organism: Homo sapiens
Location: Membrane; Multi-pass membrane protein
General function: Involved in calcium ion transport
Specific function: Thought to stabilize the calcium channel in an inactivated (closed) state
Domains: PMP22_Claudin (PF00822)

## Associated metabolites
Calcium

## Gene Ontology
Component: membrane; cell part
Process: ion transport; cation transport; di-, tri-valent inorganic cation transport; divalent metal ion transport; calcium ion transport; transport; establishment of localization

## References
PMID 15489334, PMID 10493829, PMID 10221464